# O-Carbamoyl-L-serine
KEGG compound C03015

[Properties]
  Formula: C4H8N2O4
  Exact mass: 148.0484
  Mol weight: 148.1173

[Reactions]
  O-Carbamoyl-L-serine + H2O <=> Pyruvate + 2 Ammonia + CO2 (R00213, EC 4.3.1.13)

[Cross-references]
  CAS: 2105-23-9
  PubChem: 5921
  ChEBI: 15970
  3DMET: B00528
  NIKKAJI: J91.945D
